Reaction: NAD+ + H2O + cis-9-Hexadecenal <-> NADH + H+ + Palmitoleic acid (SABIO-RK)

Homo sapiens: long-chain-aldehyde dehydrogenase (EC 1.2.1.48). Source: Human liver fatty aldehyde dehydrogenase: microsomal localization, purification, and biochemical characterization (PMID 9133646).
  cis-9-Hexadecenal + H2O + NAD+ => Palmitoleic acid + NADH; tissue liver; pH 9.8, 37 °C; Vmax/Km(cis-9-Hexadecenal) 58.33 l g^-1 s^-1, concentration(unknown compound) 0.005 mg/ml, Vmax 0.00065 mol s^-1 g^-1, concentration(NAD+) 0.0015 M, Km(cis-9-Hexadecenal) 1.1e-05 M